Inflammatory Pathophysiology as a Contributor to Myeloproliferative Neoplasms
Inflammatory Pathophysiology as a Contributor to Myeloproliferative Neoplasms. Daniel Arthur Corpuz Fisher, et al. Front Immunol. 2021;12:683401. PMC8204249, F4

Cell-autonomous and non-cell-autonomous paths to NFκB pathway activation in MPNs. (A) Hypothesized pathways for cell-autonomous activation of NFκB downstream of active JAK2. JAK2 is activated by cytokine receptors such as MPL, or constitutively resulting from the V617F mutation. Active JAK2 activates RAS, in turn activating the MAP kinase and PI3 kinase signaling cascades, which are active in MPN HSPCs. Reported inputs of these pathways to NFκB include phosphorylation of IKK1 by AKT and phosphorylation of p65/RELA by S6 kinase (, ). The cell cycle kinase CDK6, a transcriptional target of both JAK/STAT and NFκB signaling, also can phosphorylate RELA (). Active phosphorylated RELA translocates to the nucleus to mediate transcription. (B) Several non-cell-autonomous inputs overproduced in MPNs can activate NFκB. MPN driver mutations produce JAK2 hyperactivity, which leads to pathophysiologic production of TNF, IL-1, and TLR ligands S100A8/A9 and related family members. NFκB is activated either by TNFRs via TRAFs and TAK1, or by TLRs or IL-1 receptor, via the adaptor protein MYD88, which binds to these receptors, and recruits IRAK1/IRAK4 kinase heterodimers, which in turn activate the IKK complex.

Possible Homo sapiens genes, matched automatically to the figure's text: TPO, MPL, JAK2, RELA, FLT3, CDK6, TNF, S100A8, MYD88, IRAK1, IRAK4
